Reactive Oxygen Species (part 3 of 6)
Rattus norvegicus, Comparative Toxicogenomics Database, MeSH D017382

- Reactive Oxygen Species results in increased positive regulation of response to oxidative stress, in Cerebral Cortex (PMID 29085557)
- 2-(4-morpholinyl)-8-phenyl-4H-1-benzopyran-4-one inhibits the reaction [Resveratrol inhibits the reaction [[Cadmium Chloride results in increased reactive oxygen species biosynthetic process] which results in increased abundance of Reactive Oxygen Species]], in Hippocampus, Neurons, Cells, Cultured (PMID 31433112)
- 2-tert-butylhydroquinone inhibits the reaction [[thallium nitrate results in increased reactive oxygen species biosynthetic process] which results in increased abundance of Reactive Oxygen Species], in Embryo, Mammalian, Hippocampus, Neurons, Cells, Cultured (PMID 31726083)
- 3-methylquercetin inhibits the reaction [[Hydrogen Peroxide results in increased reactive oxygen species biosynthetic process] which results in increased abundance of Reactive Oxygen Species], in PC12 Cells (PMID 19222219)
- 4-hydroxyisoleucine inhibits the reaction [[Palmitic Acid results in increased reactive oxygen species biosynthetic process] which results in increased abundance of Reactive Oxygen Species], in Muscle Fibers, Skeletal, Cell Line (PMID 25109277)
- 6-chloro-2,3,4,9-tetrahydro-1H-carbazole-1-carboxamide inhibits the reaction [[Dietary Fats affects reactive oxygen species biosynthetic process] which results in increased abundance of Reactive Oxygen Species], in Kidney Cortex (PMID 31981641)
- 6-chloro-2,3,4,9-tetrahydro-1H-carbazole-1-carboxamide inhibits the reaction [Resveratrol inhibits the reaction [[Cadmium Chloride results in increased reactive oxygen species biosynthetic process] which results in increased abundance of Reactive Oxygen Species]], in Hippocampus, Neurons, Cells, Cultured (PMID 31433112)
- apigenin-6,8-di-C-glycopyranoside inhibits the reaction [[Diethylnitrosamine results in increased reactive oxygen species biosynthetic process] which results in increased abundance of Reactive Oxygen Species], in Liver (PMID 32749121)
- [Arsenic Trioxide affects reactive oxygen species biosynthetic process] which results in increased abundance of Reactive Oxygen Species, in Pancreas, Mitochondria (PMID 31332900)
- Aspirin inhibits the reaction [[Paraquat affects reactive oxygen species biosynthetic process] which results in increased abundance of Reactive Oxygen Species], in Lung, Mitochondria (PMID 31348582)
- Berberine inhibits the reaction [[Arsenic Trioxide affects reactive oxygen species biosynthetic process] which results in increased abundance of Reactive Oxygen Species], in Pancreas, Mitochondria (PMID 31332900)
- [bisphenol A analog results in increased reactive oxygen species biosynthetic process] which results in increased abundance of Reactive Oxygen Species, in Leydig Cells (PMID 35427877)
- [Cadmium Chloride results in increased reactive oxygen species biosynthetic process] which results in increased abundance of Reactive Oxygen Species, in Hippocampus (PMID 31433112)
- [Cadmium Chloride results in increased reactive oxygen species biosynthetic process] which results in increased abundance of Reactive Oxygen Species, in Hippocampus, Neurons, Cells, Cultured (PMID 31433112)
- [Dietary Fats affects reactive oxygen species biosynthetic process] which results in increased abundance of Reactive Oxygen Species, in Kidney Cortex (PMID 31981641)
- [Diethylnitrosamine results in increased reactive oxygen species biosynthetic process] which results in increased abundance of Reactive Oxygen Species, in Liver (PMID 32749121)
- Diosgenin inhibits the reaction [[Glucose results in increased reactive oxygen species biosynthetic process] which results in increased abundance of Reactive Oxygen Species], in Myocytes, Cardiac, Mitochondria, Heart (PMID 28106847)
- dorsomorphin inhibits the reaction [Resveratrol inhibits the reaction [[Cadmium Chloride results in increased reactive oxygen species biosynthetic process] which results in increased abundance of Reactive Oxygen Species]], in Hippocampus, Neurons, Cells, Cultured (PMID 31433112)
- [Glucose results in increased reactive oxygen species biosynthetic process] which results in increased abundance of Reactive Oxygen Species, in Myocytes, Cardiac, Mitochondria, Heart (PMID 28106847)
- [Glucose results in increased reactive oxygen species biosynthetic process] which results in increased abundance of Reactive Oxygen Species, in Aorta, Thoracic, Myocytes, Smooth Muscle, Cells, Cultured (PMID 19854265)
- hesperetin inhibits the reaction [[Hydrogen Peroxide results in increased reactive oxygen species biosynthetic process] which results in increased abundance of Reactive Oxygen Species], in PC12 Cells (PMID 19222219)
- [Hydrogen Peroxide results in increased reactive oxygen species biosynthetic process] which results in increased abundance of Reactive Oxygen Species, in PC12 Cells (PMID 19222219)
- isosakuranetin inhibits the reaction [[Hydrogen Peroxide results in increased reactive oxygen species biosynthetic process] which results in increased abundance of Reactive Oxygen Species], in PC12 Cells (PMID 19222219)
- [[meranzin hydrate affects swimming behavior] which affects reactive oxygen species biosynthetic process] which affects the abundance of Reactive Oxygen Species, in Hippocampus (PMID 31614129)
- Metformin inhibits the reaction [[Arsenic Trioxide affects reactive oxygen species biosynthetic process] which results in increased abundance of Reactive Oxygen Species], in Pancreas, Mitochondria (PMID 31332900)
- Metformin inhibits the reaction [[Glucose results in increased reactive oxygen species biosynthetic process] which results in increased abundance of Reactive Oxygen Species], in Myocytes, Cardiac, Mitochondria, Heart (PMID 28106847)
- [morroniside co-treated with Diosgenin] inhibits the reaction [[Glucose results in increased reactive oxygen species biosynthetic process] which results in increased abundance of Reactive Oxygen Species], in Myocytes, Cardiac, Mitochondria, Heart (PMID 28106847)
- morroniside inhibits the reaction [[Glucose results in increased reactive oxygen species biosynthetic process] which results in increased abundance of Reactive Oxygen Species], in Myocytes, Cardiac, Mitochondria, Heart (PMID 28106847)
- [Palmitic Acid results in increased reactive oxygen species biosynthetic process] which results in increased abundance of Reactive Oxygen Species, in Muscle Fibers, Skeletal, Cell Line (PMID 25109277)
- [Paraquat affects reactive oxygen species biosynthetic process] which results in increased abundance of Reactive Oxygen Species, in Lung, Mitochondria (PMID 31348582)
- PRKCB protein affects the reaction [[Glucose results in increased reactive oxygen species biosynthetic process] which results in increased abundance of Reactive Oxygen Species], in Aorta, Thoracic, Myocytes, Smooth Muscle, Cells, Cultured (PMID 19854265)
- puerarin inhibits the reaction [[Glucose results in increased reactive oxygen species biosynthetic process] which results in increased abundance of Reactive Oxygen Species], in Aorta, Thoracic, Myocytes, Smooth Muscle, Cells, Cultured (PMID 19854265)
- Resveratrol inhibits the reaction [[Cadmium Chloride results in increased reactive oxygen species biosynthetic process] which results in increased abundance of Reactive Oxygen Species], in Hippocampus (PMID 31433112)
- Resveratrol inhibits the reaction [[Cadmium Chloride results in increased reactive oxygen species biosynthetic process] which results in increased abundance of Reactive Oxygen Species], in Hippocampus, Neurons, Cells, Cultured (PMID 31433112)
- [thallium nitrate results in increased reactive oxygen species biosynthetic process] which results in increased abundance of Reactive Oxygen Species, in Embryo, Mammalian, Hippocampus, Neurons, Cells, Cultured (PMID 31726083)
- [Ziram results in increased reactive oxygen species biosynthetic process] which results in increased abundance of Reactive Oxygen Species, in Leydig Cells (PMID 30422632)
- [10H-3,6-diazaphenothiazine affects reactive oxygen species metabolic process] which results in increased abundance of Reactive Oxygen Species, in MCF-7 Cells (PMID 32619082)
- 1,1-dimethylbutyl-1-deoxy-Delta(9)-THC inhibits the reaction [[lipopolysaccharide, E coli O55-B5 affects reactive oxygen species metabolic process] which results in increased abundance of Reactive Oxygen Species], in Brain, Neuroglia, Cell Line, Transformed (PMID 30529211)
- 1,2-Dihydroxybenzene-3,5-Disulfonic Acid Disodium Salt inhibits the reaction [[Indigo Carmine results in increased reactive oxygen species metabolic process] which results in increased abundance of Reactive Oxygen Species], in Aorta, Myocytes, Smooth Muscle, Cells, Cultured (PMID 21860752)
- 1,3-dihydro-1-(1-((4-(6-phenyl-1H-imidazo(4,5-g)quinoxalin-7-yl)phenyl)methyl)-4-piperidinyl)-2H-benzimidazol-2-one inhibits the reaction [N(6)-cyclopentyladenosine inhibits the reaction [[Hydrogen Peroxide affects reactive oxygen species metabolic process] which results in increased abundance of Reactive Oxygen Species]], in Myoblasts, Cardiac, Cell Line, Intracellular Space (PMID 35901927)
- 1-butyl-8-(3-noradamantyl)-3-(3-hydroxypropyl)xanthine inhibits the reaction [N(6)-cyclopentyladenosine inhibits the reaction [[Hydrogen Peroxide affects reactive oxygen species metabolic process] which results in increased abundance of Reactive Oxygen Species]], in Myoblasts, Cardiac, Cell Line, Intracellular Space (PMID 35901927)
- 1-butyl-8-(3-noradamantyl)-3-(3-hydroxypropyl)xanthine inhibits the reaction [N(6)-cyclopentyladenosine inhibits the reaction [[Hydrogen Peroxide affects reactive oxygen species metabolic process] which results in increased abundance of Reactive Oxygen Species]], in Myoblasts, Cardiac, Cell Line, Mitochondria (PMID 35901927)
- [1-Methyl-4-phenylpyridinium affects reactive oxygen species metabolic process] which results in increased abundance of Reactive Oxygen Species, in PC12 Cells, Intracellular Space (PMID 32763437, 33359019)
- [1-Methyl-4-phenylpyridinium affects reactive oxygen species metabolic process] which results in increased abundance of Reactive Oxygen Species, in PC12 Cells (PMID 33204711)
- [(1-pentyl-1H-indol-3-yl)(2,2,3,3-tetramethylcyclopropyl)methanone affects reactive oxygen species metabolic process] which results in increased abundance of Reactive Oxygen Species, in Myoblasts, Cardiac, Cell Line (PMID 35606921)
- 2-(2-amino-3-methoxyphenyl)-4H-1-benzopyran-4-one inhibits the reaction [[Acrylamide affects reactive oxygen species metabolic process] which results in increased abundance of Reactive Oxygen Species], in PC12 Cells, Intracellular Space (PMID 33545342)
- 2-(2-amino-3-methoxyphenyl)-4H-1-benzopyran-4-one inhibits the reaction [[glycidamide affects reactive oxygen species metabolic process] which results in increased abundance of Reactive Oxygen Species], in PC12 Cells, Intracellular Space (PMID 33545342)
- [2,3',4,4',5-pentachlorobiphenyl affects reactive oxygen species metabolic process] which results in increased abundance of Reactive Oxygen Species, in Thyroid Gland (PMID 36450500)
- [2,3',4,4',5-pentachlorobiphenyl affects reactive oxygen species metabolic process] which results in increased abundance of Reactive Oxygen Species, in Thyroid Gland, Cell Line (PMID 36450500)
- [2,4-Dichlorophenoxyacetic Acid results in increased reactive oxygen species metabolic process] which results in increased abundance of Reactive Oxygen Species, in Insulin-Secreting Cells, Cell Line, Tumor, Intracellular Space (PMID 39921193)
- 2-(4-morpholinyl)-8-phenyl-4H-1-benzopyran-4-one inhibits the reaction [N(6)-cyclopentyladenosine inhibits the reaction [[Hydrogen Peroxide affects reactive oxygen species metabolic process] which results in increased abundance of Reactive Oxygen Species]], in Myoblasts, Cardiac, Cell Line, Intracellular Space (PMID 35901927)
- 2-(4-morpholinyl)-8-phenyl-4H-1-benzopyran-4-one inhibits the reaction [N(6)-cyclopentyladenosine inhibits the reaction [[Hydrogen Peroxide affects reactive oxygen species metabolic process] which results in increased abundance of Reactive Oxygen Species]], in Myoblasts, Cardiac, Cell Line, Mitochondria (PMID 35901927)
- [2-butenal affects reactive oxygen species metabolic process] which results in increased abundance of Reactive Oxygen Species, in Liver (PMID 33749501)
- 2-chloro-5-nitrobenzanilide inhibits the reaction [caryophyllene inhibits the reaction [[lipopolysaccharide, E coli O55-B5 affects reactive oxygen species metabolic process] which results in increased abundance of Reactive Oxygen Species]], in Brain, Neuroglia, Cell Line, Transformed (PMID 30529211)
- 3,8-dihydroxy-6H-dibenzo(b,d)pyran-6-one inhibits the reaction [[Doxorubicin results in increased reactive oxygen species metabolic process] which results in increased abundance of Reactive Oxygen Species], in Myoblasts, Cardiac, Cell Line, Transformed (PMID 39725191)
- 3,8-dihydroxy-6H-dibenzo(b,d)pyran-6-one inhibits the reaction [[Doxorubicin results in increased reactive oxygen species metabolic process] which results in increased abundance of Reactive Oxygen Species], in Myoblasts, Cardiac, Cell Line, Transformed, Mitochondria (PMID 39725191)
- 4-(((4-carboxybutyl) (2- (5-fluoro-2-((4'-(trifluoromethyl) biphenyl-4-yl)methoxy)phenyl)ethyl) amino)methyl)benzoic acid inhibits the reaction [[Doxorubicin affects reactive oxygen species metabolic process] which results in increased abundance of Reactive Oxygen Species], in Embryo, Mammalian, Heart, Myoblasts, Cell Line, Mitochondria (PMID 32652078)
- 4-phenylbutyric acid inhibits the reaction [Acrylamide promotes the reaction [[elaidic acid results in increased reactive oxygen species metabolic process] which results in increased abundance of Reactive Oxygen Species]], in Hepatic Stellate Cells, Cell Line, Transformed, Mitochondria (PMID 38740238)
- 4-phenylbutyric acid inhibits the reaction [[[Cadmium Chloride results in increased abundance of Cadmium] which results in increased reactive oxygen species metabolic process] which results in increased abundance of Reactive Oxygen Species], in Liver, Cell Line, Transformed, Intracellular Space (PMID 38001299)
- 4-phenylbutyric acid inhibits the reaction [elaidic acid promotes the reaction [[Acrylamide results in increased reactive oxygen species metabolic process] which results in increased abundance of Reactive Oxygen Species]], in Hepatic Stellate Cells, Cell Line, Transformed, Mitochondria (PMID 38740238)
- 6-hydroxy-2,5,7,8-tetramethylchroman-2-carboxylic acid affects the reaction [[methylmercuric chloride affects reactive oxygen species metabolic process] which affects the abundance of Reactive Oxygen Species], in Cerebellum, Astrocytes, Cells, Cultured, Intracellular Space (PMID 36813253)
- 6-hydroxy-2,5,7,8-tetramethylchroman-2-carboxylic acid inhibits the reaction [[Acrylamide affects reactive oxygen species metabolic process] which results in increased abundance of Reactive Oxygen Species], in PC12 Cells, Intracellular Space (PMID 33545342)
- 6-hydroxy-2,5,7,8-tetramethylchroman-2-carboxylic acid inhibits the reaction [[glycidamide affects reactive oxygen species metabolic process] which results in increased abundance of Reactive Oxygen Species], in PC12 Cells, Intracellular Space (PMID 33545342)
- 7-hydroxycoumarin inhibits the reaction [[Glycochenodeoxycholic Acid affects reactive oxygen species metabolic process] which results in increased abundance of Reactive Oxygen Species], in Hepatocytes, Cells, Cultured (PMID 34979142)
- 7-hydroxycoumarin inhibits the reaction [[Palmitic Acid affects reactive oxygen species metabolic process] which results in increased abundance of Reactive Oxygen Species], in Hepatocytes, Cells, Cultured (PMID 34979142)
- acadesine inhibits the reaction [[Acrylamide affects reactive oxygen species metabolic process] which results in increased abundance of Reactive Oxygen Species], in PC12 Cells, Intracellular Space (PMID 33545342)
- acadesine inhibits the reaction [[glycidamide affects reactive oxygen species metabolic process] which results in increased abundance of Reactive Oxygen Species], in PC12 Cells, Intracellular Space (PMID 33545342)
- acetovanillone analog inhibits the reaction [[Chlorpyrifos affects reactive oxygen species metabolic process] which results in increased abundance of Reactive Oxygen Species], in Fetus, Mesencephalon, Dopaminergic Neurons, Cell Line, Transformed, Intracellular Space (PMID 29859868)
- acetyl-11-ketoboswellic acid inhibits the reaction [[Benzo(a)pyrene affects reactive oxygen species metabolic process] which results in increased abundance of Reactive Oxygen Species], in Lung (PMID 35437857)
- Acetylcysteine affects the reaction [[methylmercuric chloride affects reactive oxygen species metabolic process] which affects the abundance of Reactive Oxygen Species], in Cerebellum, Astrocytes, Cells, Cultured, Intracellular Space (PMID 36813253)
- Acetylcysteine inhibits the reaction [[2,4-Dichlorophenoxyacetic Acid results in increased reactive oxygen species metabolic process] which results in increased abundance of Reactive Oxygen Species], in Insulin-Secreting Cells, Cell Line, Tumor, Intracellular Space (PMID 39921193)
- Acetylcysteine inhibits the reaction [[aristolochic acid I affects reactive oxygen species metabolic process] which results in increased abundance of Reactive Oxygen Species], in Kidney Tubules, Proximal, Cell Line (PMID 36863539)
- Acetylcysteine inhibits the reaction [[bisphenol A affects reactive oxygen species metabolic process] which results in increased abundance of Reactive Oxygen Species], in Kidney, Mitochondria (PMID 30641872)
- Acetylcysteine inhibits the reaction [[bisphenol A affects reactive oxygen species metabolic process] which results in increased abundance of Reactive Oxygen Species], in Liver, Mitochondria (PMID 30641872)
- Acetylcysteine inhibits the reaction [[bisphenol A results in increased reactive oxygen species metabolic process] which results in increased abundance of Reactive Oxygen Species], in Insulin-Secreting Cells, Cell Line, Tumor (PMID 35563431)
- Acetylcysteine inhibits the reaction [[Bupivacaine affects reactive oxygen species metabolic process] which results in increased abundance of Reactive Oxygen Species], in Myoblasts, Cardiac, Cell Line, Intracellular Space (PMID 35135371)
- Acetylcysteine inhibits the reaction [[Cadmium Chloride affects reactive oxygen species metabolic process] which results in increased abundance of Reactive Oxygen Species], in Kidney (PMID 36493885)
- Acetylcysteine inhibits the reaction [[[Cadmium Chloride results in increased abundance of Cadmium] which affects reactive oxygen species metabolic process] which results in increased abundance of Reactive Oxygen Species], in PC12 Cells (PMID 34767868)
- Acetylcysteine inhibits the reaction [[Chlorpyrifos affects reactive oxygen species metabolic process] which results in increased abundance of Reactive Oxygen Species], in Fetus, Mesencephalon, Dopaminergic Neurons, Cell Line, Transformed (PMID 29859868)
- Acetylcysteine inhibits the reaction [[Glyphosate affects reactive oxygen species metabolic process] which results in increased abundance of Reactive Oxygen Species], in Sertoli Cells, Cells, Cultured (PMID 34906888)
- Acetylcysteine inhibits the reaction [[Hydrogen Peroxide affects reactive oxygen species metabolic process] which results in increased abundance of Reactive Oxygen Species], in PC12 Cells, Intracellular Space (PMID 30104959)
- Acetylcysteine inhibits the reaction [[Isoproterenol affects reactive oxygen species metabolic process] which results in increased abundance of Reactive Oxygen Species], in Myocytes, Cardiac, Cell Line (PMID 32924446)
- Acetylcysteine inhibits the reaction [[lipopolysaccharide, E coli O55-B5 affects reactive oxygen species metabolic process] which results in increased abundance of Reactive Oxygen Species], in Brain, Neuroglia, Cell Line, Transformed (PMID 30529211)
- Acetylcysteine inhibits the reaction [[Lipopolysaccharides results in increased reactive oxygen species metabolic process] which results in increased abundance of Reactive Oxygen Species], in Liver, Cell Line, Lysosomes (PMID 39031462)
- Acetylcysteine inhibits the reaction [[yttrium chloride affects reactive oxygen species metabolic process] which results in increased abundance of Reactive Oxygen Species], in Embryo, Mammalian, Myocytes, Cardiac, Cell Line, Intracellular Space (PMID 35088107)
- Acetylcysteine promotes the reaction [caryophyllene inhibits the reaction [[lipopolysaccharide, E coli O55-B5 affects reactive oxygen species metabolic process] which results in increased abundance of Reactive Oxygen Species]], in Brain, Neuroglia, Cell Line, Transformed (PMID 30529211)
- [Acetylcysteine results in increased reactive oxygen species metabolic process] which results in decreased abundance of Reactive Oxygen Species, in Myocytes, Cardiac, Cell Line (PMID 35285579)
- [Aconitine affects reactive oxygen species metabolic process] which results in increased abundance of Reactive Oxygen Species, in Heart Ventricles, Muscle Cells, Cells, Cultured, Mitochondria (PMID 32234357)
- [Acrylamide affects reactive oxygen species metabolic process] which results in increased abundance of Reactive Oxygen Species, in PC12 Cells, Intracellular Space (PMID 33545342)
- Acrylamide promotes the reaction [[elaidic acid results in increased reactive oxygen species metabolic process] which results in increased abundance of Reactive Oxygen Species], in Hepatic Stellate Cells, Cell Line, Transformed, Mitochondria (PMID 38740238)
- [Acrylamide results in increased reactive oxygen species metabolic process] which results in increased abundance of Reactive Oxygen Species, in Ganglia, Spinal, Neurons, Cells, Cultured (PMID 36154307)
- [Acrylamide results in increased reactive oxygen species metabolic process] which results in increased abundance of Reactive Oxygen Species, in Ganglia, Spinal, Schwann Cells, Cells, Cultured (PMID 36154307)
- [Acrylamide results in increased reactive oxygen species metabolic process] which results in increased abundance of Reactive Oxygen Species, in PC12 Cells, Intracellular Space (PMID 31971015)
- [Acrylamide results in increased reactive oxygen species metabolic process] which results in increased abundance of Reactive Oxygen Species, in Hepatic Stellate Cells, Cell Line, Transformed, Mitochondria (PMID 38740238)
- [Acrylonitrile affects reactive oxygen species metabolic process] which results in increased abundance of Reactive Oxygen Species, in Cerebral Cortex (PMID 33486070)
- [Acrylonitrile affects reactive oxygen species metabolic process] which results in increased abundance of Reactive Oxygen Species, in Liver (PMID 33486070)
- Adenosine inhibits the reaction [[Hydrogen Peroxide affects reactive oxygen species metabolic process] which results in increased abundance of Reactive Oxygen Species], in Myoblasts, Cardiac, Cell Line, Intracellular Space (PMID 35901927)
- Adenosine inhibits the reaction [[Hydrogen Peroxide affects reactive oxygen species metabolic process] which results in increased abundance of Reactive Oxygen Species], in Myoblasts, Cardiac, Cell Line, Mitochondria (PMID 35901927)
- agomelatine inhibits the reaction [[Galactose affects reactive oxygen species metabolic process] which results in increased abundance of Reactive Oxygen Species], in Hippocampus (PMID 34673010)
- [AGT protein affects reactive oxygen species metabolic process] which results in increased abundance of Reactive Oxygen Species, in Embryo, Mammalian, Myocytes, Cardiac, Cell Line, Intracellular Space (PMID 33212213)
- [AGT protein affects reactive oxygen species metabolic process] which results in increased abundance of Reactive Oxygen Species, in Paraventricular Hypothalamic Nucleus (PMID 33872574)
- [AGT protein affects reactive oxygen species metabolic process] which results in increased abundance of Reactive Oxygen Species, in Kidney, Cells, Cultured (PMID 37718616)
- AGT protein promotes the reaction [[bisphenol A affects reactive oxygen species metabolic process] which results in increased abundance of Reactive Oxygen Species], in Kidney, Cells, Cultured (PMID 37718616)
- [AGT protein results in increased reactive oxygen species metabolic process] which results in increased abundance of Reactive Oxygen Species, in Aorta, Myocytes, Smooth Muscle, Cells, Cultured, Intracellular Space (PMID 36289015)
- [AGT protein results in increased reactive oxygen species metabolic process] which results in increased abundance of Reactive Oxygen Species, in Embryo, Mammalian, Myocytes, Cardiac, Cell Line (PMID 38356441)
- [Air Pollutants, Occupational affects reactive oxygen species metabolic process] which results in decreased abundance of Reactive Oxygen Species, in Heart (PMID 35598716)
- allyl sulfide inhibits the reaction [[Acrylamide affects reactive oxygen species metabolic process] which results in increased abundance of Reactive Oxygen Species], in PC12 Cells, Intracellular Space (PMID 33545342)
- allyl sulfide inhibits the reaction [[glycidamide affects reactive oxygen species metabolic process] which results in increased abundance of Reactive Oxygen Species], in PC12 Cells, Intracellular Space (PMID 33545342)
- [alpha-Amino-3-hydroxy-5-methyl-4-isoxazolepropionic Acid affects reactive oxygen species metabolic process] which results in increased abundance of Reactive Oxygen Species, in Pars Compacta, Intracellular Space (PMID 36775207)
- [aluminum phosphide affects reactive oxygen species metabolic process] which results in increased abundance of Reactive Oxygen Species, in Heart (PMID 34139304)
- [amyloid beta-protein (1-42) affects reactive oxygen species metabolic process] which results in increased abundance of Reactive Oxygen Species, in Hippocampus, Neurons, Cells, Cultured (PMID 34752757)
- [amyloid beta-protein (31-35) affects reactive oxygen species metabolic process] which results in increased abundance of Reactive Oxygen Species, in Cerebral Cortex, Neurons, Cells, Cultured, Intracellular Space (PMID 21205217)
- [Anthraquinones analog affects reactive oxygen species metabolic process] which results in decreased abundance of Reactive Oxygen Species, in Neuroglia, Cell Line, Tumor (PMID 27473261)
- Apigenin inhibits the reaction [[[Arsenic Trioxide results in increased abundance of Arsenic] which results in increased reactive oxygen species metabolic process] which results in increased abundance of Reactive Oxygen Species], in PC12 Cells, Intracellular Space (PMID 37730986)
- arginyl-2,'6'-dimethyltyrosyl-lysyl-phenylalaninamide inhibits the reaction [[aristolochic acid I results in increased reactive oxygen species metabolic process] which results in increased abundance of Reactive Oxygen Species], in Kidney Tubules, Proximal, Epithelial Cells, Cell Line, Transformed, Intracellular Space (PMID 31884831)
- [aristolochic acid I affects reactive oxygen species metabolic process] which results in increased abundance of Reactive Oxygen Species, in Kidney Tubules, Proximal, Cell Line (PMID 36863539)
- [Aristolochic Acids affects reactive oxygen species metabolic process] which results in increased abundance of Reactive Oxygen Species, in Kidney, Cell Line (PMID 32660364)
- [Arsenic Trioxide affects reactive oxygen species metabolic process] which results in increased abundance of Reactive Oxygen Species, in Myocardium (PMID 32920515)
- [Arsenic Trioxide affects reactive oxygen species metabolic process] which results in increased abundance of Reactive Oxygen Species, in Heart (PMID 33173984)
- [Arsenic Trioxide affects reactive oxygen species metabolic process] which results in increased abundance of Reactive Oxygen Species, in Kidney (PMID 32919218)
- [Arsenic Trioxide affects reactive oxygen species metabolic process] which results in increased abundance of Reactive Oxygen Species, in Myocytes, Cardiac, Cell Line (PMID 35195477)
- [[Arsenic Trioxide results in increased abundance of Arsenic] which results in increased reactive oxygen species metabolic process] which results in increased abundance of Reactive Oxygen Species, in PC12 Cells, Intracellular Space (PMID 37730986)
- [Artesunate results in increased reactive oxygen species metabolic process] which results in increased abundance of Reactive Oxygen Species, in Liver, Cells, Cultured, Intracellular Space (PMID 32633561)
- [Ascorbic Acid co-treated with alpha-Tocopherol] inhibits the reaction [[sodium arsenite results in increased reactive oxygen species metabolic process] which results in increased abundance of Reactive Oxygen Species], in Blood, Lymphocytes (PMID 37704839)
- Ascorbic Acid inhibits the reaction [[Dibutyl Phthalate results in increased reactive oxygen species metabolic process] which results in increased abundance of Reactive Oxygen Species], in Kidney, Fibroblasts, Cell Line, Transformed, Intracellular Space (PMID 28415704)
- Ascorbic Acid inhibits the reaction [[Dibutyl Phthalate results in increased reactive oxygen species metabolic process] which results in increased abundance of Reactive Oxygen Species], in Kidney, Cell Line, Transformed (PMID 28415704)
- Ascorbic Acid inhibits the reaction [[[lead acetate results in increased abundance of Lead] which affects reactive oxygen species metabolic process] which results in increased abundance of Reactive Oxygen Species], in Cerebellum, Synaptosomes (PMID 32407874)
